Caption: Glucose metabolism pathway and putative enzymes predicted/or shown to occur in P. thermoglucosidasius [,]. Green (detected above 0.1 g/L), orange (detected below 0.1 g/L) and red (not detected) fonts indicate substances analysed in the current work and black fonts indicate substance not analysed. Multiple arrows show pathways with two or more reactions.
Paper: Carbon Monoxide Induced Metabolic Shift in the Carboxydotrophic Parageobacillus thermoglucosidasius DSM 6285. Habibu Aliyu, et al. Microorganisms. 2021 May;9(5):1090. PMC8159138, F6
Pathway figure: Carbon Monoxide Induced Metabolic Shift in the Carboxydotrophic Parageobacillus thermoglucosidasius DSM 6285
